Organism: Betacoronavirus England 1
Assembly: Homodimer

Components:
rep processed chain (Replicase polyprotein 1ab, UniProt K9N7C7-PRO_0000422443), 2 copies

Disease: Coronavirus infectious disease [EFO:0007224]: results in infection in animals and humans, has material basis in coronaviruses, which are transmitted by droplet spread of respiratory secretions or transmitted by ingestion of contaminated food.
EC: 3.4.22
PDB structures: 5wkj, 5wkk, 5wkl, 4ylu, 6vgy, 6vh1, 6vh0, 6vgz, 6vh3, 6vh2
Evidence: physical interaction evidence used in manual assertion (ECO:0000353); intact:EBI-25595991
References: PMID 26658006, PMID 25945576, PMID 29544147, PMID 32288963, PMID 26055715

Complex: MERS-CoV main protease complex
Complex Portal accession: CPX-5777
Also called: 3C-like protease complex; 3CLpro complex

The 3C-like protease of the MERS coronavirus required for processing the polyproteins that are translated from the viral RNA. Cleaves at 11 cleavage sites on the large polyprotein 1ab (K9N7C7); the recognition sequence at most sites is [ILMVF]-Q-|-[SGACN].

Properties: Specific enzymatic cleavages in vivo by its own proteases yield mature proteins. 3C-like and Papain-like (nsp3, PRO_0000422441) proteases are autocatalytically processed. Unlike the SARS-related coronavirus 3C-like proteases, the autologous MERS coronavirus 3C-like protease is a weak dimer and requires a ligand, such as the polyprotein substrate, to induce dimerisation and activation. Kinetic studies revealed that designed reversible inhibitors can act as activators at a low compound concentration as a result of induced dimerization.

Gene Ontology: endopeptidase activity (GO:0004175); protein processing (GO:0016485); endopeptidase complex (GO:1905369); viral RNA genome replication (GO:0039694)